Rnf5 (ring finger protein 5)
Rattus norvegicus, UbiBrowser, known E3 ligase substrates

E3 family: RING

Substrates (1):
- Pxn (paxillin): PMID 22199232
